Organism: Homo sapiens
Location: Cell membrane; Multi-pass membrane protein; Cell junction; tight junction
General function: Involved in structural molecule activity
Specific function: Plays a major role in tight junction-specific obliteration of the intercellular space, through calcium- independent cell-adhesion activity
Domains: PMP22_Claudin (PF00822)

Associated metabolites
Calcium

Gene Ontology
Component: cell part; membrane; membrane part; plasma membrane part; cell junction; cell-cell junction; occluding junction; tight junction
Function: structural molecule activity

References
PMID 14702039, PMID 19690332

Protein: Claudin-15 (gene CLDN15, UniProt P56746, HMDBP07598, locus 7q11.22)